GAD1 (SGD:S000004862)
GO-CAM causal activity model. Organism: Saccharomyces cerevisiae S288C.

Annotated activities:
- GAD1 has glutamate decarboxylase activity [mutant phenotype: PMID 11031268]
- GAD1 acts in cellular response to oxidative stress [mutant phenotype: PMID 11031268]
- GAD1 acts in L-glutamate catabolic process [mutant phenotype: PMID 11031268]
Other statements:
- GAD1 (located in cytoplasm) [high throughput direct assay: PMID 11914276]